MNXR176492: 3-[(3aS,4S,5R,7aS)-5-hydroxy-7a-methyl-1-oxo-octahydro-1H-inden-4-yl]-3-oxopropanoyl-CoA hydrolase

Reaction: acetyl-CoA (MNXM1104266) + 3aalpha-H-4alpha-carboxy-5-hydroxy-7abeta-methylhexahydro-1-indanone (MNXM14507) + H(+) (MNXM1) = 3-[(3aS,4S,5R,7aS)-5-hydroxy-7a-methyl-1-oxo-octahydro-1H-inden-4-yl]-3-oxopropanoyl-CoA (MNXM9982) + H2O (WATER)
Mass and charge balanced.
Compounds:
- acetyl-CoA (MNXM1104266; chebi:57288), C23H34N7O17P3S, charge -4, SMILES CC(=O)SCCNC(=O)CCNC(=O)[C@H](O)C(C)(C)COP(=O)([O-])OP(=O)([O-])OC[C@H]1O[C@@H](N2C=NC3=C2N=CN=C3N)[C@H](O)[C@@H]1OP(=O)([O-])[O-]
- 3aalpha-H-4alpha-carboxy-5-hydroxy-7abeta-methylhexahydro-1-indanone (MNXM14507; metacycM:CPD-13759), C11H15O4, charge -1, SMILES C[C@]12CC[C@@H](O)[C@@H](C(=O)[O-])[C@@H]1CCC2=O
- H(+) (MNXM1; mnx:PROTON), H, charge 1, SMILES [H+]
- 3-[(3aS,4S,5R,7aS)-5-hydroxy-7a-methyl-1-oxo-octahydro-1H-inden-4-yl]-3-oxopropanoyl-CoA (MNXM9982; metacycM:CPD-13758), C34H48N7O20P3S, charge -4, SMILES CC(C)(COP(=O)([O-])OP(=O)([O-])OC[C@H]1O[C@@H](N2C=NC3=C2N=CN=C3N)[C@H](O)[C@@H]1OP(=O)([O-])[O-])[C@@H](O)C(=O)NCCC(=O)NCCSC(=O)CC(=O)[C@@H]1[C@H](O)CC[C@]2(C)C(=O)CC[C@@H]12
- H2O (WATER; mnx:WATER), H2O, charge 0, SMILES [H]O[H]
EC numbers: 3.1.2.-

The same reaction in each source database:
- MetaCyc RXN-21480: 3-[(3aS,4S,5R,7aS)-5-hydroxy-7a-methyl-1-oxo-octahydro-1H-inden-4-yl]-3-oxopropanoyl-CoA + H2O => 3aalpha-H-4alpha-carboxy-5-hydroxy-7abeta-methylhexahydro-1-indanone + acetyl-CoA + H+
- ModelSEED rxn23154 (3-[(3aS,4S,5R,7aS)-5-hydroxy-7a-methyl-1-oxo-octahydro-1H-inden-4-yl]-3-oxopropanoyl-CoA hydrolase; RXN-12751.c): H2O + 3-[(3aS,4S,5R,7aS)-5-hydroxy-7a-methyl-1-oxo-octahydro-1H-inden-4-yl]-3-oxopropanoyl-CoA = Acetyl-CoA + H+ + 3-[(3aS,4S,5R,7aS)-5-hydroxy-7a-methyl-1-oxo-octahydro-1H-indene-4-carboxylate
